MNXR183789: reaction in the MetaNetX namespace

Reaction: (-)-matairesinol = 7(8),7'(8')-tetrahydroisojusticidin B
Not balanced or not checked.

The same reaction in each source database:
- MetaCyc RXN-19422: (-)-matairesinol => 7(8),7'(8')-tetrahydroisojusticidin B
- ModelSEED rxn40991: Matairesinol = 7(8),7'(8')-tetrahydroisojusticidin B
